MNXR200950: reaction in the MetaNetX namespace

Reaction: a 5'-end phospho-adenosine-phospho-ribonucleoside in mRNA + (R)-4'-phosphopantetheine = a 5'-end CoA-ribonucleoside in mRNA + H2O
Not balanced or not checked.

The same reaction in each source database:
- Rhea 67592: a 5'-end CoA-ribonucleoside in mRNA + H2O = a 5'-end phospho-adenosine-phospho-ribonucleoside in mRNA + (R)-4'-phosphopantetheine + 2 H(+)
